Nitrogen Metabolism in Escherichia coli HS
Subsystem of iEcHS_1320, a genome-scale metabolic model of Escherichia coli HS. It holds 13 reactions and 16 genes.

- Dopamine + H2O + O2 -> 3,4-Dihydroxyphenylacetaldehyde + Hydrogen peroxide + Ammonium in the periplasm. 4-(2-Aminoethyl)-1,2-benzenediol:oxygen oxidoreductase(deaminating)(flavin-containing) (EC 1.4.3.4, 1.4.9.2, 1.4.3.21, 1.4.99.4), encoded by tynA [EcHS_A1473]. Rhea 27949, 27947; KEGG R04300; MetaNetX MNXR94989.
- Allantoin + H2O -> Allantoate + H+ in the cytosol. Allantoinase (EC 3.5.2.5), encoded by allB [EcHS_A0585]. Rhea 30822, 30821; MetaNetX MNXR95769.
- Cyanate + 3 H+ + Bicarbonate -> 2 CO2 + Ammonium in the cytosol. Cyanate aminohydrolase (EC 4.2.1.104), encoded by cynS [EcHS_A0405]. Rhea 11123, 11122; KEGG R10079; MetaNetX MNXR138188.
- H+ + Nicotinamide adenine dinucleotide - reduced + 2 Nitric oxide -> H2O + Nitrous oxide + Nicotinamide adenine dinucleotide in the cytosol. NADH:flavorubredoxin oxidoreductase (EC 1.7.1.14), encoded by norV [EcHS_A2846] and norW [EcHS_A2847]. Rhea 29610, 29609; KEGG R02492; MetaNetX MNXR101954.
- Nicotinamide adenine dinucleotide - reduced + 2 Nitric oxide + 2 O2 -> H+ + Nicotinamide adenine dinucleotide + 2 Nitrate in the cytosol. Nitric oxide dioxygenase (EC 1.14.12.17), encoded by hmp [EcHS_A2705]. Rhea 19472, 19469; KEGG R05724; MetaNetX MNXR101996.
- Nicotinamide adenine dinucleotide phosphate - reduced + 2 Nitric oxide + 2 O2 -> H+ + Nicotinamide adenine dinucleotide phosphate + 2 Nitrate in the cytosol. Nitric oxide dioxygenase (EC 1.14.12.17), encoded by hmp [EcHS_A2705]. Rhea 19465, 19467; KEGG R05725; MetaNetX MNXR101997.
- Nitrate [periplasm] + Ubiquinol-8 [cytosol] -> H2O [periplasm] + Nitrite [periplasm] + Ubiquinone-8 [cytosol]. Nitrate reductase (Ubiquinol-8), encoded by (napB [EcHS_A2341] and napA [EcHS_A2344]) and napC [EcHS_A2340] and EcHS_A2343 and napH [EcHS_A2342]. Rhea 29126, 29125; MetaNetX MNXR101987.
- 2 H+ [periplasm] + Nitrite [periplasm] + 3 Ubiquinol-8 [cytosol] -> 2 H2O [periplasm] + Ammonium [periplasm] + 3 Ubiquinone-8 [cytosol]. Nitrite Reductase (Ubiquinole-8, periplasm), encoded by nrfA [EcHS_A4315] and nrfB [EcHS_A4316] and nrfC [EcHS_A4317] and nrfD [EcHS_A4318]. Rhea 29157, 29155; MetaNetX MNXR102064.
- 2 H+ [periplasm] + 3 Menaquinol 8 [cytosol] + Nitrite [periplasm] -> 2 H2O [periplasm] + 3 Menaquinone 8 [cytosol] + Ammonium [periplasm]. Nitrite Reductase (Menaquinole-8, periplasm), encoded by nrfA [EcHS_A4315] and nrfB [EcHS_A4316] and nrfC [EcHS_A4317] and nrfD [EcHS_A4318]. Rhea 29164, 29166; MetaNetX MNXR102065.
- Menaquinol 8 [cytosol] + Nitrate [periplasm] -> H2O [periplasm] + Menaquinone 8 [cytosol] + Nitrite [periplasm]. Nitrate reductase (Menaquinol-8) (periplasm) (EC 1.7.99.4), encoded by (napB [EcHS_A2341] and napA [EcHS_A2344]) and napC [EcHS_A2340]. MetaNetX MNXR101989.
- H2O + O2 + Phenethylamine -> Hydrogen peroxide + Ammonium + Phenylacetaldehyde in the periplasm. Phenethylamine oxidase (EC 1.4.3.4, 1.4.3.22, 1.4.3.21, 1.4.3.6), encoded by tynA [EcHS_A1473]. Rhea 25268, 25267; KEGG R02613; MetaNetX MNXR102461.
- H2O + O2 + Tyramine -> 4-Hydroxyphenylacetaldehyde + Hydrogen peroxide + Ammonium in the periplasm. Tyramine:oxygen oxidoreductase(deaminating)(flavin-containing) (periplasm) (EC 1.4.3.4, 1.4.3.22, 1.4.9.2, 1.4.3.21, 1.4.99.4), encoded by tynA [EcHS_A1473]. Rhea 30593, 30594; KEGG R02382; MetaNetX MNXR104996.
- H2O + 2 H+ + (-)-Ureidoglycolate -> CO2 + Glyoxylate + 2 Ammonium in the cytosol. Ureidoglycolate hydrolase (EC 3.5.3.19, 3.5.1.116), encoded by allA [EcHS_A0579]. Rhea 19811, 19810; KEGG R00469; MetaNetX MNXR105091.

Genes: tynA, allB, cynS, norV, norW, hmp, napB, napA, napC, EcHS_A2343, napH, nrfA, nrfB, nrfC, nrfD, allA